Relations of Homo sapiens MSANTD3 in Comparative Toxicogenomics Database, through Pathway Commons
This database curates links between chemicals and genes. Its gene-to-gene pairs are inferred by rule, often only because both genes are linked to the same chemical, so the cited papers may not show a direct effect.

MSANTD3 has its expression controlled by NOG [PMID 27188386]; TGFB1 [PMID 30165855].
MSANTD3 is affected by 17beta-estradiol [PMID 20106945, 30165855]; 2-palmitoylglycerol [PMID 37199045]; Arsenic [PMID 32525701]; N(alpha)-methyl-L-tryptophan [PMID 31054353]; aflatoxin B1 [PMID 20106945, 22100608, 27153756]; avobenzone [PMID 31016361]; benzo[a]pyrene [PMID 26238291, 32234424]; bis(2-ethylhexyl) phthalate [PMID 31163220]; caffeine [PMID 35688186]; copper(II) sulfate [PMID 19549813]; coumarin [PMID 35688186]; cyclosporin A [PMID 20106945, 25562108]; dorsomorphin [PMID 27188386]; quercetin [PMID 21632981]; sunitinib [PMID 31533062]; temozolomide [PMID 31758290]; trichostatin A [PMID 26272509, 27188386, 28542535]; valproic acid [PMID 23179753, 25979313].